Organism: Homo sapiens

Regulation collected from pathway and interaction resources:
- ATOH7 (Transcription factor ATOH7) induces transcription of [this gene product] [ExTRI, GEREDB, SIGNOR; PMID 11156601, 11172005, 14623245, 17653051]
- SOX2 (Transcription factor SOX-2) represses transcription of [this gene product] [TRRUST, DoRothEA confidence D; PMID 20739473]
- hsa-miR-23a-3p targets the mRNA of [this gene product] [miRTarBase, miRecords; PMID 14697198, 20609388]
- hsa-miR-214 targets the mRNA of [this gene product] [miRTarBase; PMID 20609388]

Intercellular roles and location: intracellular

Target: POU4F2
Identifier: Q12837
Protein name: POU domain, class 4, transcription factor 2